(S)-3-Hydroxybutyryl-CoA (cpd00842) in ModelSEED biochemistry

formula C25H38N7O18P3S, charge -4, mass 850.0; SMILES C[C@H](O)CC(=O)SCCNC(=O)CCNC(=O)[C@H](O)C(C)(C)COP(=O)([O-])OP(=O)([O-])OC[C@H]1O[C@@H](n2cnc3c(N)ncnc32)[C@H](O)[C@@H]1OP(=O)([O-])[O-]; InChIKey QHHKKMYHDBRONY-VKBDFPRVSA-J

Synonyms: (3S)-3-hydroxybutanoyl-CoA; (S)-3-hydroxybutanoyl-CoA; (S)-3-Hydroxybutanoyl-CoA; 3'-phosphonatoadenosine 5'-{3-[(3R)-3-hydroxy-4-({3-[(2-{[(3S)-3-hydroxybutanoyl]sulfanyl}ethyl)amino]-3-oxopropyl}amino)-2,2-dimethyl-4-oxobutyl] diphosphate}; L-3-hydroxybutyryl-CoA

KEGG C01144; MetaCyc S-3-HYDROXYBUTANOYL-COA; ChEBI 57316; BiGG 3hbcoa

Formed in:
- CoA + 3-Hydroxy-5-oxohexanoyl-CoA <=> Acetyl-CoA + (S)-3-Hydroxybutyryl-CoA (rxn07624, EC 2.3.1.-)
- (S)-3-Hydroxybutyryl-CoA [inside] <=> (S)-3-Hydroxybutyryl-CoA [outside] (rxn31569)
- 2-hydroxy-2-methylpropanoyl-CoA <=> (S)-3-Hydroxybutyryl-CoA (rxn43314, EC 5.4.99.64)
Consumed in:
- NAD + (S)-3-Hydroxybutyryl-CoA <=> NADH + H+ + Acetoacetyl-CoA (rxn01451, EC 1.1.1.211, 1.1.1.35)
- NADP + (S)-3-Hydroxybutyryl-CoA <=> NADPH + H+ + Acetoacetyl-CoA (rxn01452, EC 1.1.1.157)
- (S)-3-Hydroxybutyryl-CoA <=> H2O + Crotonyl-CoA (rxn02167, EC 4.2.1.-, 4.2.1.17)
- (S)-3-Hydroxybutyryl-CoA <=> (R)-3-Hydroxybutanoyl-CoA (rxn02345, EC 5.1.2.3)
- (S)-3-Hydroxybutyryl-CoA <=> 3-Hydroxybutanoyl-CoA (rxn35680, EC 5.1.2.3)
- H2O + (S)-3-Hydroxybutyryl-CoA => CoA + H+ + (S)-3-Hydroxybutanoate (rxn46831)
- (S)-3-Hydroxybutyryl-CoA + dTDP-4-amino-4,6-dideoxy-D-glucose <=> CoA + H+ + dTDP-4-deoxy-4-[(S)-3-hydroxybutanoylamino]-alpha-D-quinovose (rxn59921)